Nicotinamide pathway
Nicotinamide (Vitamin B3) Deficiency in Follicular Fluid of Patients With Ovarian Ageing. Cinzia Bocca, et al. J Cell Mol Med. 2026 Mar;30(6). PMC13098092, F4

Nicotinamide pathway. Schema summarising key metabolites, enzymes, and pathways nearby nicotinamide. 2PY, N1‐methyl‐4‐pyridone‐5‐carboxamide; 4PY, N‐methyl‐4‐pyridone‐5‐carboxamide; MNA, 1‐methylnicotinamide; NA, nicotinate; NaAD, nicotinate adenine dinucleotide; NAD, nicotinamide adenine dinucleotide; NAM, nicotinamide; NaMN, nicotinate mononucleotide; NMN, nicotinamide mononucleotide; NR, nicotinamide riboside; Trp, tryptophan
